Compound: Manzamine A
KEGG compound C19898
Also called: Keramamine A

Properties
- Formula: C36H44N4O
- Exact mass: 548.3515
- Mol weight: 548.76

Cross-references
- CAS: 104196-68-1
- PubChem: 135626364
- KNApSAcK: C00026860
